1-O-trans-cinnamoyl-beta-D-glucopyranose:alcohol O-cinnamoyltransferase
KEGG reaction R05061

Equation
trans-Cinnamoyl beta-D-glucoside + Propane-1-ol <=> Propyl cinnamate + D-Glucose

Compounds
- D-Glucose (C00031, C6H12O6)
- trans-Cinnamoyl beta-D-glucoside (C04164, C15H18O7)
- Propane-1-ol (C05979, C3H8O)
- Propyl cinnamate (C06360, C12H14O2)

Substrate-product pairs
- Propane-1-ol / Propyl cinnamate (RC00041)
- D-Glucose / trans-Cinnamoyl beta-D-glucoside (RC00055)

Enzymes
- alcohol O-cinnamoyltransferase (EC 2.3.1.152)
